MNXR144666: mannose-(inositol-P)2-ceramide synthase (ceramide-1, 26C), yeast-specific

Reaction: mannose-(inositol-P)2-ceramide, ceramide-1 (26C), yeast-specific (MNXM12203) + 1,2-Diacylglycerol, yeast-specific (MNXM90149) = 1-Phosphatidyl-myo-inositol (MNXM730340) + mannose-inositol phosphorylceramide, ceramide-1 (26C), yeast-specific (MNXM8859)
Not balanced or not checked.
Compounds:
- mannose-(inositol-P)2-ceramide, ceramide-1 (26C), yeast-specific (MNXM12203; seedM:cpd15254)
- 1,2-Diacylglycerol, yeast-specific (MNXM90149; seedM:cpd15192)
- 1-Phosphatidyl-myo-inositol (MNXM730340; seedM:cpd11822)
- mannose-inositol phosphorylceramide, ceramide-1 (26C), yeast-specific (MNXM8859; seedM:cpd15260)

The same reaction in each source database:
- ModelSEED rxn09592 (mannose-(inositol-P)2-ceramide synthase (ceramide-1, 26C), yeast-specific; MIP2CS126_SC): 0.01 1-Phosphatidyl-myo-inositol + 0.01 mannose-inositol phosphorylceramide, ceramide-1 (26C), yeast-specific = 0.01 1,2-Diacylglycerol, yeast-specific + 0.01 mannose-(inositol-P)2-ceramide, ceramide-1 (26C), yeast-specific
